Comparative analysis of KEGG pathway enrichment and hormonal signaling expression profiles of DEGs in L
Comparative transcriptomic analysis of petaloid stamen formation in Lagerstroemia speciosa ‘Zijuan’. Baojin Zhang, et al. BMC Genomics. 2025;26(NA). PMC12751651, F6

Comparative analysis of KEGG pathway enrichment and hormonal signaling expression profiles of DEGs in L. speciosa and L. speciosa ‘Zijuan’ stamens across three developmental stages. The scale of the heatmap indicates the normalization of gene expression data using Z-score
